TRAPPC5
Organism: Homo sapiens
Identifier: Q8IUR0
Protein name: Trafficking protein particle complex subunit 5

Regulation collected from pathway and interaction resources:
1. Binding partners, no direction known: CCNDBP1 [HuRI, IntAct; PMID 25416956, 31515488, 32296183]; TRAPPC3 [HINT, HuRI, IntAct; PMID 21525244, 33961781, 32296183]

Intercellular roles and location: intracellular